benzyl alcohol + NADP(+) = benzaldehyde + NADPH + H(+)
Rhea reaction RHEA:59944

Left side:
- benzyl alcohol: CHEBI:17987; formula C7H8O, charge 0; SMILES OCc1ccccc1
- NADP(+) [NADP(3−)]: CHEBI:58349; formula C21H25N7O17P3, charge -3; SMILES NC(=O)c1ccc[n+]([C@@H]2O[C@H](COP(=O)([O-])OP(=O)([O-])OC[C@H]3O[C@@H](n4cnc5c(N)ncnc54)[C@H](OP(=O)([O-])[O-])[C@@H]3O)[C@@H](O)[C@H]2O)c1
Right side:
- benzaldehyde: CHEBI:17169; formula C7H6O, charge 0; SMILES O=Cc1ccccc1
- NADPH [NADPH(4−)]: CHEBI:57783; formula C21H26N7O17P3, charge -4; SMILES NC(=O)C1=CN([C@@H]2O[C@H](COP(=O)([O-])OP(=O)([O-])OC[C@H]3O[C@@H](n4cnc5c(N)ncnc54)[C@H](OP(=O)([O-])[O-])[C@@H]3O)[C@@H](O)[C@H]2O)C=CC1
- H(+) [hydron]: CHEBI:15378; formula H, charge 1; SMILES [H+]
Reaction SMILES (left to right): OCC1=CC=CC=C1.NC(=O)C1=CC=C[N+]([C@@H]2O[C@H](COP(=O)([O-])OP(=O)([O-])OC[C@H]3O[C@@H](N4C=NC5=C4N=CN=C5N)[C@H](OP(=O)([O-])[O-])[C@@H]3O)[C@@H](O)[C@H]2O)=C1>>[H]C(=O)C1=CC=CC=C1.NC(=O)C1=CN([C@@H]2O[C@H](COP(=O)([O-])OP(=O)([O-])OC[C@H]3O[C@@H](N4C=NC5=C4N=CN=C5N)[C@H](OP(=O)([O-])[O-])[C@@H]3O)[C@@H](O)[C@H]2O)C=CC1.[H+]
Status: approved, chemically balanced.
Cross-references: MetaCyc RXN-22623
Specific form of: an aromatic primary alcohol + NADP(+) = an aromatic aldehyde + NADPH + H(+) (RHEA:17761)

Enzymes curated in Swiss-Prot (7 proteins, 6 organisms):
- Homo sapiens (Human): AKR1B10, Aldo-keto reductase family 1 member B10 (O60218; physiological direction right-to-left; experimental; PMID:36966166); AKR1B1, Aldo-keto reductase family 1 member B1 (P15121; experimental; PMID:8245005)
- Bos taurus (Bovine): AKR1B1, Aldo-keto reductase family 1 member B1 (P16116; by similarity)
- Mus musculus (Mouse): Akr1b1, Aldo-keto reductase family 1 member B1 (P45376; by similarity)
- Oryctolagus cuniculus (Rabbit): AKR1B1, Aldo-keto reductase family 1 member B1 (P15122; by similarity)
- Rattus norvegicus (Rat): Akr1b1, Aldo-keto reductase family 1 member B1 (P07943; by similarity)
- Sus scrofa (Pig): AKR1B1, Aldo-keto reductase family 1 member B1 (P80276; by similarity)

Literature: PMID:8245005
